Carbamoyl phosphate degradation in Bacillus licheniformis (strain ATCC 14580 / DSM 13 / JCM 2505 / CCUG 7422 / NBRC 12200 / NCIMB 9375 / NCTC 10341 / NRRL NRS-1264 / Gibson 46)

Class: Metabolic intermediate metabolism

Sub-pathway: CO(2) and NH(3) from carbamoyl phosphate
Step 1 of 1: Carbamate kinase, gene arcC (BLi04166), UniProt O86134, EC 2.7.2.2
  hydrogencarbonate + NH4(+) + ATP = carbamoyl phosphate + ADP + H2O + H(+) [RHEA:10152]
  Location: Cytoplasm
